Pathway: betaine biosynthesis via choline pathway
Organism: Xanthomonas campestris pv. campestris (strain B100)

Class: Amine and polyamine biosynthesis

Sub-pathway: betaine aldehyde from choline (cytochrome c reductase route)
Step 1 of 1: Oxygen-dependent choline dehydrogenase, gene betA (xcc-b100_0793), UniProt B0RNU9, EC 1.1.99.1, 1.2.1.8
  choline + A = betaine aldehyde + AH2 [RHEA:17433]
  betaine aldehyde + NAD(+) + H2O = glycine betaine + NADH + 2 H(+) [RHEA:15305]
  Cofactors: FAD
  Function: Involved in the biosynthesis of the osmoprotectant glycine betaine. Catalyzes the oxidation of choline to betaine aldehyde and betaine aldehyde to glycine betaine at the same rate.
  Evidence for the pathway: by sequence model

Sub-pathway: betaine from betaine aldehyde
Step 1 of 1: Betaine aldehyde dehydrogenase, gene betB (xcc-b100_0794), UniProt B0RNV0, EC 1.2.1.8
  betaine aldehyde + NAD(+) + H2O => glycine betaine + NADH + 2 H(+) [RHEA:15305]
  Cofactors: K(+)
  Function: Involved in the biosynthesis of the osmoprotectant glycine betaine. Catalyzes the irreversible oxidation of betaine aldehyde to the corresponding acid.
  Evidence for the pathway: by sequence model
